Organism: Bacillus licheniformis (strain ATCC 14580 / DSM 13 / JCM 2505 / CCUG 7422 / NBRC 12200 / NCIMB 9375 / NCTC 10341 / NRRL NRS-1264 / Gibson 46)

Member: tRNA (guanine-N(7)-)-methyltransferase, gene trmB (BLi03141), UniProt Q65G12, EC 2.1.1.33
  guanosine(46) in tRNA + S-adenosyl-L-methionine = N(7)-methylguanosine(46) in tRNA + S-adenosyl-L-homocysteine [RHEA:42708]
  Evidence for the pathway: by sequence model

Pathway: N(7)-methylguanine-tRNA biosynthesis (trna modification) in Bacillus licheniformis (strain ATCC 14580 / DSM 13 / JCM 2505 / CCUG 7422 / NBRC 12200 / NCIMB 9375 / NCTC 10341 / NRRL NRS-1264 / Gibson 46).
